Text mining of the figure suggests these Homo sapiens genes: CLOCK, MYC, ATM

Caption: Circadian system is linked to the cell division cycle via circadian control of gene expression and posttranslational mechanisms. The transcription of c-Myc and Wee1 is circadian and appears to be a direct target of the CLOCK:BMAL1. The expression of Wee1 is co-regulated with Per and the entry of the cell cycle into M phase is suppressed during the day time when the transcription of Per (and Wee1) is high. In addition, the PER1 protein interacts with the check-point proteins, ATM and Chk2; while related work has linked the TIMELESS (TIM) and CRY proteins with Chk1. Activation of the DNA damage pathway can also reset the phase of the circadian clock.
Paper: The Genetics of Mammalian Circadian Order and Disorder: Implications for Physiology and Disease. Joseph S. Takahashi, et al. Nat Rev Genet. ;9(10):764-775. PMC3758473, F5
Pathway figure: The Genetics of Mammalian Circadian Order and Disorder: Implications for Physiology and Disease
